Hereditary fructose intolerance

Organism: Homo sapiens
Source: Reactome R-HSA-5657560

Parent pathway: Diseases of carbohydrate metabolism

Deficiencies in aldolase B arising from mutations in the aldolase B gene (ALDOB) prevent the cleavage of fructose 1-phosphate to glyceraldehyde (GA) and dihydroxyacetone phosphate (DHAP), leading to hereditary fructose intolerance (HFI). This autosomal recessive disorder is potentially fatal, but can be managed by exclusion of fructose from the diet (Cox et al. 1988; Tolan 1995).
References, PMID: 8535439, 3383242

Steps:

Step 1: Defective ALDOB does not cleave Fru 1-P to GA and DHAP
Mutations in ALDOB that cause deficiency of aldolase B block the cleavage of fructose 1-phosphate (Fru 1-P) to glyceraldehyde (GA) and dihydroxyacetone phosphate (DHAP) and cause hereditary fructose intolerance (HFI). The links between the enzyme deficiency and pathology are unclear at present, but may involve depletion of the cellular phosphate pool and increased levels of Fru 1-P (Oberhaensli et al, 1987; Bouteldja & Timson, 2010). Affected individuals can develop severe hypoglycemia, lactic acidosis, and other metabolic abnormalities when fed fructose; the disease can be effectively managed by complete exclusion of fructose from the diet. A large number of ALDOB variants have been described in affected individuals (e.g. Tolan 1995); the two missense mutant alleles annotated here are the most common (53% of those with HFI have one of these alleles) (Cross et al. 1988; Cross et al. 1990; Coffee et al. 2010), and encode full length aldolase B proteins whose catalytic activity is sharply reduced due to considerable loss of stability (Malay et al., 2002; Malay et al. 2005; Rellos et al., 2000 - see also PDB structures 1XDL and 1XDM). Other less common variants, not annotated here, retain activities and thermal stabilities similar to the wild-type (Esposito et al, 2010). The physiological role of aldolase B has been established from metabolic and DNA sequencing studies of patients with HFI (Ali et al. 1998) and in a mouse model for this disease (Oppelt et al. 2015).
Failed reaction: it does not take place, and no products form. Normal inputs: Fru 1-P
Takes place in: cytosol
Defective catalyst: ALDOB mutant proteins, lacking its normal fructose-1-phosphate aldolase activity
Where:
  Fru 1-P = keto-D-fructose 1-phosphate
  ALDOB mutant proteins = any of ALDOB A149P dimer, ALDOB A174D tetramer
  ALDOB A149P dimer = complex of 2 ALDOB A149P
  ALDOB A174D tetramer = complex of 4 ALDOB A174D
References, PMID: 8535439, 12464284, 10625657, 1967768, 15733923, 2889861, 25637246, 20848650, 20033295, 9610797, 3383242

Participating genes (1): ALDOB